# RNF25 (ring finger protein 25)

Organism: Homo sapiens
Source: CollecTRI2
Regulator class: candidate transcription cofactor
Content: signed links from curated resources and from text mining of abstracts (ExTRI2); counts in brackets are statements of an increase or a decrease

Activated targets (2):
- IL6 (interleukin 6): ExTRI2; PMID 29789542
- MAPK1 (mitogen-activated protein kinase 1): ExTRI2; PMID 29789542

Targets with no sign in the literature, given a positive sign by the database's default rules (3):
- CES3 (carboxylesterase 3): ExTRI2; PMID 36638793
- EEF1A1 (eukaryotic translation elongation factor 1 alpha 1): ExTRI2; PMID 36638793
- RPS27A (ribosomal protein S27a): ExTRI2; PMID 36638793
